Go 6976
organism not stated, Comparative Toxicogenomics Database, MeSH C081021

Go 6976 results in decreased activity of protein:
- PRKCA, PRKCB (PMID 15767308)
